regorafenib
Homo sapiens, Comparative Toxicogenomics Database, MeSH C559147

Regorafenib results in decreased expression of protein:
- CCND1, MMP9, RELA, VEGFA, XIAP (PMID 30801954)
- EPHA2, HSPD1, TOMM20 (PMID 39348200)
- ACSL4 (PMID 39067772)

Regorafenib results in increased activity of protein:
- CASP3, CASP8, FAS, FASLG (PMID 30801954)

Regorafenib results in decreased phosphorylation of protein:
- MAPK1, MAPK3 (PMID 30801954)
- AKT1 (PMID 39348200)

Regorafenib affects the expression of mRNA:
- MT-ATP6, RPL13 (PMID 39348200)

Regorafenib results in increased cleavage of protein:
- CASP3 (PMID 29341879)
- PARP1 (PMID 30801954)

Regorafenib results in decreased expression of mRNA:
- EPHA2 (PMID 39348200)

Regorafenib results in increased secretion of protein:
- GPT (PMID 29655783)

Interactions in context:
- [Betulinic Acid co-treated with regorafenib] results in decreased expression of ACSL4 protein (PMID 39067772)
- CYP3A4 polymorphism affects the metabolism of regorafenib (PMID 31293154)
- CYP3A4 protein results in increased metabolism of regorafenib (PMID 31293154)
- schizandrin C inhibits the reaction [regorafenib results in decreased expression of EPHA2 mRNA] (PMID 39348200)
- [Betulinic Acid co-treated with regorafenib] results in decreased phosphorylation of MAPK1 protein (PMID 39067772)
- [Betulinic Acid co-treated with regorafenib] results in decreased phosphorylation of MAPK3 protein (PMID 39067772)
- [Betulinic Acid co-treated with regorafenib] results in decreased expression of MYC protein (PMID 39067772)
- benzyloxycarbonylvalyl-alanyl-aspartyl fluoromethyl ketone inhibits the reaction [regorafenib results in increased cleavage of PARP1 protein] (PMID 39348200)
- schizandrin C inhibits the reaction [regorafenib results in increased cleavage of PARP1 protein] (PMID 39348200)
- [Betulinic Acid co-treated with regorafenib] results in increased expression of PPARA protein (PMID 39067772)
- [Betulinic Acid co-treated with regorafenib] results in decreased expression of RXRA protein (PMID 39067772)

Effects on cell and tissue processes:
- regorafenib results in increased apoptotic chromosome condensation, in Myocytes, Cardiac, Cell Line (PMID 39348200)
- Betulinic Acid promotes the reaction [regorafenib results in increased apoptotic process], in Hepatocytes, Cell Line, Tumor (PMID 39067772)
- Betulinic Acid promotes the reaction [regorafenib results in increased apoptotic process], in Hep G2 Cells (PMID 39067772)
- regorafenib results in increased apoptotic process, in Urinary Bladder, Cell Line, Tumor (PMID 30801954)
- regorafenib results in increased apoptotic process, in Hepatocytes, Cell Line, Tumor (PMID 39067772)
- regorafenib results in increased apoptotic process, in Hep G2 Cells (PMID 39067772)
- regorafenib results in decreased ATP biosynthetic process, in Hepatocytes, Cells, Cultured (PMID 29655783)
- regorafenib results in increased autophagosome-lysosome fusion, in Hep G2 Cells (PMID 29341879)
- regorafenib results in increased cell death, in Pluripotent Stem Cells, Myocytes, Cardiac (PMID 31533062)
- regorafenib promotes the reaction [betulonic acid results in decreased cell growth], in Hepatocytes, Cell Line, Tumor (PMID 39067772)
- betulonic acid promotes the reaction [regorafenib results in decreased cell population proliferation], in Hepatocytes, Cell Line, Tumor (PMID 39067772)
- regorafenib results in decreased cell population proliferation, in Hepatocytes, Cell Line, Tumor (PMID 39067772)
- regorafenib results in decreased mitochondrial electron transport, NADH to ubiquinone, in Hep G2 Cells, Mitochondria (PMID 29341879)
- regorafenib results in increased mitochondrial fragmentation involved in apoptotic process, in Hep G2 Cells, Mitochondria (PMID 29341879)
- regorafenib results in increased negative regulation of ATP biosynthetic process, in Hep G2 Cells (PMID 29341879)
- perfluorobutyric acid promotes the reaction [regorafenib results in increased negative regulation of cellular metabolic process], in Hepatocytes, Cell Line, Tumor (PMID 36251517)
- perfluorooctanoic acid promotes the reaction [regorafenib results in increased negative regulation of cellular metabolic process], in Hepatocytes, Cell Line, Tumor (PMID 36251517)
- perfluorotetradecanoic acid promotes the reaction [regorafenib results in increased negative regulation of cellular metabolic process], in Hepatocytes, Cell Line, Tumor (PMID 36251517)
- regorafenib results in increased negative regulation of cellular metabolic process, in Hepatocytes, Cell Line, Tumor (PMID 36251517)
- regorafenib results in increased negative regulation of mitotic cell cycle, in Urinary Bladder, Cell Line, Tumor (PMID 30801954)
- regorafenib results in increased positive regulation of apoptotic process, in Myocytes, Cardiac, Cell Line (PMID 39348200)
- schizandrin C inhibits the reaction [regorafenib results in increased positive regulation of apoptotic process], in Myocytes, Cardiac, Cell Line (PMID 39348200)
- regorafenib results in increased positive regulation of cytolysis, in Hep G2 Cells (PMID 29341879)
- regorafenib results in decreased positive regulation of mitochondrial membrane potential, in Hep G2 Cells, Mitochondria (PMID 29341879)
- regorafenib results in increased positive regulation of mitophagy, in Hep G2 Cells (PMID 29341879)
- regorafenib results in increased positive regulation of organelle assembly, in Hep G2 Cells, Lysosomes (PMID 29341879)
- regorafenib results in increased positive regulation of release of cytochrome c from mitochondria, in Hep G2 Cells, Mitochondria (PMID 29341879)
- regorafenib results in increased positive regulation of superoxide anion generation, in Hep G2 Cells (PMID 29341879)
- EPHA2 protein inhibits the reaction [regorafenib affects regulation of mitochondrial membrane potential], in Myocytes, Cardiac, Cell Line, Mitochondria, Mitochondrial Membranes (PMID 39348200)
- regorafenib affects regulation of mitochondrial membrane potential, in Urinary Bladder, Cell Line, Tumor (PMID 30801954)
- regorafenib affects regulation of mitochondrial membrane potential, in Myocytes, Cardiac, Cell Line, Mitochondria, Mitochondrial Membranes (PMID 39348200)
- regorafenib results in decreased sarcomere organization, in Pluripotent Stem Cells, Myocytes, Cardiac (PMID 31533062)
